Pathway: chorismate biosynthesis
Organism: Synechococcus sp. (strain WH7803)

Class: Metabolic intermediate biosynthesis

Sub-pathway: chorismate from D-erythrose 4-phosphate and phosphoenolpyruvate
Step 3 of 7: 3-dehydroquinate dehydratase, gene aroQ (SynWH7803_0549), UniProt A5GJ60, EC 4.2.1.10
  3-dehydroquinate = 3-dehydroshikimate + H2O [RHEA:21096]
  Function: Catalyzes a trans-dehydration via an enolate intermediate.
  Evidence for the pathway: by sequence model
Step 6 of 7: 3-phosphoshikimate 1-carboxyvinyltransferase, gene aroA (SynWH7803_1032), UniProt A5GKJ3, EC 2.5.1.19
  3-phosphoshikimate + phosphoenolpyruvate => 5-O-(1-carboxyvinyl)-3-phosphoshikimate + phosphate [RHEA:21256]
  Location: Cytoplasm
  Function: Catalyzes the transfer of the enolpyruvyl moiety of phosphoenolpyruvate (PEP) to the 5-hydroxyl of shikimate-3-phosphate (S3P) to produce enolpyruvyl shikimate-3-phosphate and inorganic phosphate.
  Evidence for the pathway: by sequence model
Step 7 of 7: Chorismate synthase, gene aroC (SynWH7803_0358), UniProt A5GIL9, EC 4.2.3.5
  5-O-(1-carboxyvinyl)-3-phosphoshikimate = chorismate + phosphate [RHEA:21020]
  Cofactors: FMNH2
  Evidence for the pathway: by sequence model
